ethylbenzene degradation (anaerobic)

Organisms with evidence: Azoarcus sp. EB1, Aromatoleum aromaticum EbN1, Streptomyces maritimus, Petunia x hybrida
Source: MetaCyc
The source copy stores no step order; order and directions below are inferred from shared metabolites.

Identifier: PWY-481
Synonyms: anaerobic ethylbenzene oxidation; anaerobic ethylbenzene degradation
Pathway class: Aromatic Compound Degradation
Expected taxonomic range: Pseudomonadota

Reactions in order:
1. ethylbenzene + H2O + an oxidized unknown electron carrier => (S)-1-phenylethanol + a reduced unknown electron carrier (EC 1.17.99.2; RXN-1301)
   enzyme: ethylbenzene dehydrogenase [Azoarcus sp. EB1], encoded by ebdA (Q93PD2) + ebdB (Q93PD1) + ebdC (Q93PD0); cofactors: bis(guanylyl molybdopterin) cofactor, a [4Fe-4S] iron-sulfur cluster
   enzyme: ethylbenzene dehydrogenase, gene not recorded (protein α subunit of ethylbenzene dehydrogenase + β subunit of ethylbenzene dehydrogenase + γ subunit of ethylbenzene dehydrogenase); cofactors: bis(guanylyl molybdopterin) cofactor, a [4Fe-4S] iron-sulfur cluster
   enzyme: ethylbenzene dehydrogenase [Aromatoleum aromaticum], encoded by ebdC, ebdB, ebdA
2. (S)-1-phenylethanol + NAD+ <=> H+ + acetophenone + NADH (EC 1.1.1.311; RXN-1302)
   enzyme: (S)-1-phenylethanol dehydrogenase [Aromatoleum aromaticum], encoded by ped (AZOSEA13030); inhibited by R-1-phenylethanol
3. acetophenone + hydrogencarbonate + 2 ATP + H2O => 2 H+ + 3-oxo-3-phenylpropanoate + 2 ADP + 2 phosphate (EC 6.4.1.8; RXN-1303)
   enzyme: acetophenone carboxylase [Aromatoleum aromaticum], encoded by apcA (AZOSEA13250) + apcB (AZOSEA13240) + apcC (AZOSEA13230) + apcD (AZOSEA13220) + apcE (AZOSEA13210); cofactors: Zn2+, Mg2+; inhibited by carbamoyl phosphate (competitive), Zn2+
4. 3-oxo-3-phenylpropanoate + coenzyme A + ATP => 3-oxo-3-phenylpropanoyl-CoA + AMP + diphosphate (RXN-1304)
   enzyme: benzoylacetate-CoA ligase [Aromatoleum aromaticum], encoded by bal (Q5P5G7)
5. 3-oxo-3-phenylpropanoyl-CoA + coenzyme A => benzoyl-CoA + acetyl-CoA (EC 2.3.1.16; RXN-2006)
   enzyme: 3-oxo-3-phenylpropionyl-CoA thiolase, gene not recorded (protein 3-ketoacyl-CoA thiolase)
   enzyme: 3-keto-acyl-CoA-thiolase [Aromatoleum aromaticum], encoded by fadA (Q5P5K2)
   enzyme: 3-oxo-3-phenylpropionyl-CoA thiolase [Streptomyces maritimus], encoded by encJ (Q9KHK9)
   enzyme: 3-keto-acyl-CoA-thiolase [Petunia x hybrida], encoded by KAT1; located in peroxisome

Genes (13): ebdA, ebdB, ebdC, ped, apcA, apcB, apcC, apcD, apcE, bal, fadA, encJ, KAT1
